A glycan

Properties
  Mass: 2500.3 (Asn)
  Composition: (Gal)4 (GlcNAc)6 (LFuc)1 (Man)3 (Asn)1

Name of this glycan: (Gal)4 (GlcNAc)6 (LFuc)1 (Man)3 (Asn)1
KEGG glycan G01234
